# transcriptional activator protein Pur-beta
KEGG ortholog K21799
Symbol: PURB

Functional classification
- KEGG Orthology (KO) > Brite Hierarchies > Protein families: genetic information processing > Transcription factors
- KEGG Orthology (KO) > Brite Hierarchies > Protein families: genetic information processing > Messenger RNA biogenesis
- Transcription factors > Eukaryotic type > Other transcription factors > Others
- Messenger RNA biogenesis > Eukaryotic type > mRNA surveillance and transport factors > Transport factors > Other transport factors

Genes in model organisms
- Homo sapiens (human): PURB
- Mus musculus (house mouse): Purb
- Rattus norvegicus (rat): Purb
- Danio rerio (zebrafish): purbb, purba

References
- Bergemann AD et al. Sequence of cDNA comprising the human pur gene and sequence-specific single-stranded-DNA-binding properties of the encoded protein. Mol Cell Biol 12:5673-82 (1992) PMID:1448097
